Automatic matches of the figure's words to Homo sapiens gene names (unchecked): BDNF, NTRK2, PLCG1, PLCG2, AKT2, AKT3, AKT1, MAPK3, MAPK1, MAK

Caption: Summary of approaches to enhance TrkB activation and their effect on stroke treatment and recovery. Multiple strategies could be utilized to activate the TrkB receptor to serve in the treatment and recovery of stroke comorbidities. Direct approaches include the modification and improvement of BDNF for better delivery and the development of BDNF mimetic peptides, small molecule compounds, and specific agonistic antibodies. Indirect approaches include hormones, physical therapies, and natural compounds that can stimulate the endogenous expression of BDNF and gene/cell therapy to overexpress BDNF. TrkB receptor activation directly triggers and stimulates downstream signaling cascades, which subsequently protect neuronal cells and facilitate poststroke brain recovery. While the PLCγ pathway has been suggested to play a role in neuroplasticity and in cell death, the PI3K/Akt and MAPK/ERK pathways mainly protect neurons from excitotoxicity and cell death, chiefly apoptosis. The PI3K/Akt signaling is also reported to support neuronal survival under oxygen/nutrient deprivation and to contribute to neurogenesis during rehabilitation.
Paper: Brain-Derived Neurotrophic Factor and Its Potential Therapeutic Role in Stroke Comorbidities. Wei Liu, et al. Neural Plast. 2020;2020:1969482. PMC7204205, Figure 4
Pathway figure: Summary of approaches to enhance TrkB activation and their effect on stroke treatment and recovery
